cobalt-precorrin 5A hydrolase
EC 3.7.1.12
Class: Hydrolases > Acting on carbon-carbon bonds > In ketonic substances
Systematic name: cobalt-precorrin 5A acylhydrolase
Also called: CbiG

[Reaction]
* cobalt-precorrin-5A + H2O = cobalt-precorrin-5B + acetaldehyde + 2 H+

[Reactions in KEGG]
* Cobalt-precorrin 5A + H2O <=> Cobalt-precorrin 5B + Acetaldehyde (R07772)

[Substrates]
* cobalt-precorrin-5A; H2O

[Products]
* cobalt-precorrin-5B; acetaldehyde; H+

[Pathways]
* Porphyrin metabolism (map00860)
* Metabolic pathways (map01100)

[Comment]
* This enzyme hydrolyses the ring A acetate delta-lactone of cobalt-precorrin-5A resulting in the loss of the C-20 carbon and its attached methyl group in the form of acetaldehyde. This is a key reaction in the contraction of the porphyrin-type tetrapyrrole ring and its conversion to a corrin ring in the anaerobic (early cobalt insertion) adenosylcobalamin biosynthesis pathway.

[Orthologs]
* cobalt-precorrin 5A hydrolase / cobalt-factor III methyltransferase / precorrin-3B C17-methyltransferase (cbiGH-cobJ, K13541)
* cobalt-precorrin 5A hydrolase (cbiG, K02189)

[History]
* EC 3.7.1.12 created 2010

[References]
* Kajiwara Y et al. Genetically engineered synthesis and structural characterization of cobalt-precorrin 5A and -5B, two new intermediates on the anaerobic pathway to vitamin B12: definition of the roles of the CbiF and CbiG enzymes. J Am Chem Soc 128:9971-8 (2006) PMID:16866557
* Moore SJ et al. Elucidation of the anaerobic pathway for the corrin component of cobalamin (vitamin B12). Proc Natl Acad Sci U S A 110:14906-11 (2013) PMID:23922391
